Regulon: FMN regulon
Species: Oenococcus oeni PSU-1
Database: RegPrecise 3
Biological process: Riboflavin biosynthesis
Effector: Flavin mononucleotide
Regulator family: RF00050
Regulog: FMN - Lactobacillaceae
Regulator type: RNA regulatory element
Size: 1 genes in 1 operons
Method: comparative genomics reconstruction; positions are relative to the first gene's start codon

Regulated operons:
Operon ribU
  Element: AAATTCTTCGGGGCA... at -363 (score 117)
  ribU (OEOE_1680): Substrate-specific component RibU of riboflavin ECF transporter
